Organism: Neisseria meningitidis serogroup A / serotype 4A (strain DSM 15465 / Z2491)

Sub-pathway: L-valine from pyruvate
Step 2 of 4: Ketol-acid reductoisomerase (NADP(+)), gene ilvC (NMA1763), UniProt Q9JTI3, EC 1.1.1.86
  (2R)-2,3-dihydroxy-3-methylbutanoate + NADP(+) = (2S)-2-acetolactate + NADPH + H(+) [RHEA:22068]
  (2R,3R)-2,3-dihydroxy-3-methylpentanoate + NADP(+) = (S)-2-ethyl-2-hydroxy-3-oxobutanoate + NADPH + H(+) [RHEA:13493]
  Cofactors: Mg(2+)
  Function: Involved in the biosynthesis of branched-chain amino acids (BCAA). Catalyzes an alkyl-migration followed by a ketol-acid reduction of (S)-2-acetolactate (S2AL) to yield (R)-2,3-dihydroxy-isovalerate. In the isomerase reaction, S2AL is rearranged via a Mg-dependent methyl migration to produce 3-hydroxy-3-methyl-2-ketobutyrate (HMKB). In the reductase reaction, this 2-ketoacid undergoes a metal-dependent reduction by NADPH to yield (R)-2,3-dihydroxy-isovalerate.
  Evidence for the pathway: by sequence model
Step 3 of 4: Dihydroxy-acid dehydratase, gene ilvD (NMA1361), UniProt Q9JUE0, EC 4.2.1.9
  (2R)-2,3-dihydroxy-3-methylbutanoate => 3-methyl-2-oxobutanoate + H2O [RHEA:24809]
  (2R,3R)-2,3-dihydroxy-3-methylpentanoate => (S)-3-methyl-2-oxopentanoate + H2O [RHEA:27694]
  Cofactors: [2Fe-2S] cluster, Mg(2+)
  Function: Functions in the biosynthesis of branched-chain amino acids. Catalyzes the dehydration of (2R,3R)-2,3-dihydroxy-3-methylpentanoate (2,3-dihydroxy-3-methylvalerate) into 2-oxo-3-methylpentanoate (2-oxo-3-methylvalerate) and of (2R)-2,3-dihydroxy-3-methylbutanoate (2,3-dihydroxyisovalerate) into 2-oxo-3-methylbutanoate (2-oxoisovalerate), the penultimate precursor to L-isoleucine and L-valine, respectively.
  Evidence for the pathway: by sequence model

Pathway: L-valine biosynthesis (amino-acid biosynthesis) in Neisseria meningitidis serogroup A / serotype 4A (strain DSM 15465 / Z2491).
